Text mining of the figure suggests these Homo sapiens genes: AKT3, IRS1, AKT2, IRS4, IRS2, SLC2A4, AKT1

Caption: Proposed mechanisms of effects of nitrate/nitrite on glucose homeostasis and insulin signaling. Nitrate/nitrite increase insulin secretion by increasing pancreatic islet blood flow (1) and activation of guanylyl cyclase and cGMP pathway (2). Nitrate/nitrite induce NO production and improve insulin resistance and glucose uptake by increasing gene expression of GLUT4 (3). Nitrate/nitrite increase nitrosation and insulin-independent translocation of GLUT4 and increase glucose uptake by skeletal muscle and adipose tissue (4). Nitrate/nitrite also inhibits production of reactive oxygen species (ROS) in adipoceytes and dephosphorylation activity of protein-tyrosine phosphatase 1B and then facilitate phosphorylation of insulin receptor substrate and subsequently GLUT4 translocation and glucose uptake (5). ROS; Reactive oxygen species, IRS; Insulin receptor substrate, PI3K; Phosphatydal inositol 3 kinase, PKB; Protein kinase B, GLUT4; Glucose transporter 4, NO; Nitric oxide
Paper: Beneficial effects of inorganic nitrate/nitrite in type 2 diabetes and its complications. Zahra Bahadoran, et al. Nutr Metab (Lond). 2015;12:16. PMC4436104, Fig. 2
Pathway figure: Proposed mechanisms of effects of nitrate/nitrite on glucose homeostasis and insulin signaling
